N-3-oxalyl-L-2,3-diaminopropanoate biosynthesis (MetaCyc pathway; reactions matched in BKMS-react)

1. acetyl-CoA + L-serine = CoA + O-acetyl-L-serine
   enzyme: serine O-acetyltransferase (EC 2.3.1.30) [Escherichia coli K-12 cysE; Arabidopsis thaliana SAT1, SAT2, SAT3, SAT4, SAT5; Bacillus subtilis subsp. subtilis str. 168 cysE]
   note: natural substrates
   ids: KEGG R00586; MetaCyc SERINE-O-ACETTRAN-RXN; SABIO-RK 986; BRENDA BR44030
2. oxalyl-CoA + L-2,3-diaminopropanoate = CoA + N3-oxalyl-L-2,3-diaminopropanoate
   enzyme: 2,3-diaminopropionate N-oxalyltransferase (EC 2.3.1.58)
   note: natural substrates
   ids: KEGG R04211; MetaCyc 2.3.1.58-RXN; BRENDA BR44059
3. O-acetyl-L-serine + isoxazolin-5-one = 3-(5-oxoisoxazolin-2-yl)-L-alanine + acetate
   enzyme: beta-(isoxazolin-5-on-2-yl)-L-alanine synthase (EC 2.5.1.118)
   note: natural substrates
   ids: MetaCyc RXN-15245; BRENDA BR50961
4. 3-(5-oxoisoxazolin-2-yl)-L-alanine = L-2,3-diaminopropanoate
   enzyme: no enzyme assigned
   note: An unknown enzyme was partially purified from |FRAME: TAX-3860| seedlings and demonstrated enzymatic activity that led to the formation of |FRAME: L-23-DIAMINOPROPANOATE| from |FRAME: CPD-16449|. The enzyme has yet to be identified and sequenced |CITS: [10443484]|.; natural substrates
   ids: MetaCyc RXN-20759
Gene names in square brackets are Swiss-Prot proteins with that EC number.